Piperonyl Butoxide
Rattus norvegicus, Comparative Toxicogenomics Database, MeSH D010882

Piperonyl Butoxide results in increased expression of mRNA:
- Aco1, Apex1, Atf3, Bax, Btg2, Ccnb1, Ccnd1, Ccng1, Cct3, Cdc20, Cdk1, Cdk16, Cdk4, Cdkn1a, Cgref1, Cgrrf1, Cr1l, Cstb, Ctsd, Cxcl10, Ddah1, Ddx21, Dkc1, Dut, Eef1g, Eef2, Eif4ebp1, Ephx1, Fam162a, Fkbp4, Gadd45a, Gas6, Gclc, Gdf15, Grpel1, Gsr, Gss, Gsta2, H2ax, H2az1, Hdc, Hmgb2, Hmox1, Hsf1, Hspa9, Hspb1, Hspe1, Hsph1, Ide, Igfbp1, Lgals3, Mcm6, Mdm2, Mgmt, Mt1a, Mt2, Myc, Nap1l1, Npm1, Nqo1, Nrg1, Nupr1, Odc1, Pcna, Phgdh, Psma1, Psma2, Psma4, Psma5, Psma7, Psmb1, Psmb3, Psmb4, Psmb5, Psmc1, Psmc2, Psmc4, Psmc5, Psmd1, Ptp4a1, Pttg1, Rheb, Rpl10a, Rpl13, Rpl15, Rpl17, Rpl23, Rpl6, Rpl7a, Rpl8, Rps15a, Rps19, Rps24, Rps27l, Rps3, Rps4x, Rps7, Rpsa, Selenow, Stmn1, Timm10b, Timp1, Top2a, Tuba1c, Tubb5, Tyms, Zmat3 (PMID 15890375)
- Aaas, Abcb1a, Abcb6, Aig1, Aldh1a1, Anxa7, App, Arpp19, Casp3, Cct5, Cdc42se1, Cdkn3, Ces2, Chchd6, Cidea, Cltb, Cpt2, Creld2, Cryl1, Cyp2j4, Ddx39a, Decr1, Dnmt1, Dynll1, Ech1, Gaa, Gins4, Gsta4, Hibch, Hirip3, Hsp90aa1, Htatip2, Ifrd1, Ifi27l2a, Mcm5, Mgst2, Mlec, Mrpl55, Nhp2, Orc6, Pclaf, Pex11a, Pla2g12a, Por, Psmb6, Psmb7, Psmc3, Psmd13, Psmd2, Psmd4, Psmd8, Racgap1, Ran, Rangap1, Reep6, Rfc2, Rrm2, Scpep1, Setd4, Sik2, Slc3a2, Slco1a4, Spc24, Spc25, Srxn1, Stbd1, Stip1, Trappc10, Tuba4a, Tubb4b, Txnrd1, Usp5, Vnn1, Zdhhc2, Zfp444, Zwint (PMID 22484513)
- Ahr, Akr7a3, Cyp1a2, Gsta5, Gstm1, Gstm3, Me1, Rad50, UGT2B17 (PMID 18544911)
- Abcc3, Glrx, Gpx2, Slc7a5, Ugt2b1 (PMID 17498859)
- Ggt1, Grin2c, Sult2a2 (PMID 22008526)
- Cd36 (PMID 22467018)
- Cyp1a1 (PMID 11377398)
- Cyp2b1 (PMID 20735435)
- Klf6 (PMID 23411599)

Piperonyl Butoxide results in decreased expression of mRNA:
- Aadac, ANKHD1-EIF4EBP3, Apoa4, Aqp9, Bhmt, C1s, Cdo1, Coq8a, Cyp17a1, Cyp8b1, Dixdc1, Dmgdh, Egf, Extl1, Fabp5, Fmo1, Ghr, Gja1, Gls2, Glul, Gnmt, Gulo, H1f0, Hal, Hes6, Hsd11b1, Hyal3, Lcmt2, Map2k6, Marveld1, Mat1a, Mlc1, Nfia, Nrbp2, Nrep, Oaf, Oat, Pklr, Plaat3, Plekha5, Prodh1, Ptprs, Rgn, Rnase4, Rora, Rt1-ec2, S1pr1, Scd, Sds, Serpina3n, Slc22a8, Slc37a4, Smoc1, Thrsp, Tkfc, Zic1 (PMID 22484513)
- Dpyd, Dusp6, Fn1, Igfbp3, Obp3, Rb1, Rpl10, Tat, Tsc22d1, Vegfa, Xdh (PMID 15890375)
- Ar, Esr1, Lifr (PMID 22467018)

Piperonyl Butoxide results in increased expression of protein:
- Aurkb, Cdk1, Cdkn1a, Incenp (PMID 23411599)

Piperonyl Butoxide affects the expression of mRNA:
- Cyp1a1, Cyp2b2, Gpx2, Nqo1 (PMID 24025784)

Interactions in context:
- [Diethylnitrosamine co-treated with Piperonyl Butoxide] results in increased expression of ABCC3 mRNA (PMID 18648771)
- Triterpenes promotes the reaction [Piperonyl Butoxide results in increased expression of AKR7A3 mRNA] (PMID 18544911)
- [Piperonyl Butoxide co-treated with beta-Naphthoflavone] results in decreased expression of ATP5F1B protein (PMID 28903497)
- [Diethylnitrosamine co-treated with Piperonyl Butoxide] results in increased expression of CYP1A1 mRNA (PMID 18648771)
- [Permethrin co-treated with Piperonyl Butoxide] results in increased expression of CYP1A1 mRNA (PMID 11377398)
- Piperonyl Butoxide affects the reaction [Phenobarbital affects the expression of CYP1A1 mRNA] (PMID 24025784)
- Triterpenes promotes the reaction [Piperonyl Butoxide results in increased expression of CYP1A2 mRNA] (PMID 18544911)
- [Permethrin co-treated with Piperonyl Butoxide] results in increased expression of CYP2B1 mRNA (PMID 11377398)
- Piperonyl Butoxide inhibits the reaction [Permethrin results in increased expression of CYP2B1 mRNA] (PMID 11377398)
- Piperonyl Butoxide affects the reaction [Phenobarbital affects the expression of CYP2B2 mRNA] (PMID 24025784)
- [Piperonyl Butoxide results in decreased expression of ESR1 mRNA] which results in decreased expression of LIFR mRNA (PMID 22467018)
- [Diethylnitrosamine co-treated with Piperonyl Butoxide] results in increased expression of G6PD protein (PMID 28903497)
- Triterpenes promotes the reaction [Piperonyl Butoxide results in increased expression of GADD45A mRNA] (PMID 18544911)
- Piperonyl Butoxide affects the reaction [Phenobarbital affects the expression of GPX2 mRNA] (PMID 24025784)
- Triterpenes promotes the reaction [Piperonyl Butoxide results in increased expression of GPX2 mRNA] (PMID 18544911)
- Triterpenes promotes the reaction [Piperonyl Butoxide results in increased expression of GSR mRNA] (PMID 18544911)
- Triterpenes promotes the reaction [Piperonyl Butoxide results in increased expression of GSTA5 mRNA] (PMID 18544911)
- Triterpenes promotes the reaction [Piperonyl Butoxide results in increased expression of GSTM1 mRNA] (PMID 18544911)
- Piperonyl Butoxide affects the reaction [Phenobarbital affects the expression of GSTM3 mRNA] (PMID 24025784)
- [Diethylnitrosamine co-treated with Piperonyl Butoxide] results in increased expression of GSTP1 protein (PMID 18648771)
- Triterpenes promotes the reaction [Piperonyl Butoxide results in increased expression of ME1 mRNA] (PMID 18544911)
- Triterpenes promotes the reaction [Piperonyl Butoxide results in increased expression of NQO1 mRNA] (PMID 18544911)
- Triterpenes promotes the reaction [Piperonyl Butoxide results in increased expression of RAD50 mRNA] (PMID 18544911)
- [Diethylnitrosamine co-treated with Piperonyl Butoxide] results in increased expression of SLC2A1 protein (PMID 28903497)
- [Diethylnitrosamine co-treated with Piperonyl Butoxide] results in decreased expression of SLK protein (PMID 27914986)
- [Diethylnitrosamine co-treated with Piperonyl Butoxide] results in decreased expression of TMEM70 protein (PMID 27914986, 28903497)
- [Diethylnitrosamine co-treated with Piperonyl Butoxide] results in decreased expression of UBE2E2 protein (PMID 27914986)
- [Diethylnitrosamine co-treated with Piperonyl Butoxide] results in increased expression of UGT2B17 mRNA (PMID 18648771)
- Triterpenes promotes the reaction [Piperonyl Butoxide results in increased expression of UGT2B17 mRNA] (PMID 18544911)

Effects on cell and tissue processes:
- Piperonyl Butoxide affects cell population proliferation, in Liver (PMID 24025784)
- Piperonyl Butoxide affects detection of oxidative stress, in Liver, Microsomes (PMID 24025784)
- Piperonyl Butoxide affects estrous cycle phase (PMID 24213009)
- Piperonyl Butoxide inhibits the reaction [Carbon Tetrachloride results in increased membrane lipid catabolic process], in Hepatocytes, Cells, Cultured (PMID 3508441)
- Piperonyl Butoxide inhibits the reaction [3,5-dichloroaniline results in decreased membrane organization], in Kidney Cortex, Cells, Cultured (PMID 26808022)
- Piperonyl Butoxide affects negative regulation of cell population proliferation, in Liver (PMID 23411599)
- Piperonyl Butoxide affects nucleus organization, in Liver (PMID 23411599)
- Piperonyl Butoxide inhibits the reaction [NADP results in increased oxidative demethylation], in Liver, Microsomes (PMID 8498088)
- Piperonyl Butoxide inhibits the reaction [[NADP results in increased oxidative demethylation] which results in decreased methylation of tangeretin], in Liver, Microsomes (PMID 8498088)
- Piperonyl Butoxide inhibits the reaction [[NADP results in increased oxidative demethylation] which results in increased chemical synthesis of Formaldehyde], in Liver, Microsomes (PMID 8498088)
- Piperonyl Butoxide inhibits the reaction [3-chloro-4-hydroxyaniline results in increased positive regulation of cell death], in Kidney Cortex, Cells, Cultured (PMID 25446496)
- Piperonyl Butoxide inhibits the reaction [9-methoxy-N(2)-methylellipticinium results in increased positive regulation of cell death], in Brain (PMID 9215992)
- Piperonyl Butoxide inhibits the reaction [Flutamide results in increased positive regulation of cell death], in Hepatocytes, Cells, Cultured (PMID 8014883)
- Piperonyl Butoxide inhibits the reaction [Flutamide results in increased protein modification process], in Hepatocytes, Cells, Cultured (PMID 8014883)
- Piperonyl Butoxide inhibits the reaction [Flutamide results in increased protein modification process], in Liver, Microsomes (PMID 8386241)
- Piperonyl Butoxide inhibits the reaction [Hydralazine metabolite results in increased protein modification process], in Aorta (PMID 6135573)
- Piperonyl Butoxide inhibits the reaction [Hydralazine results in increased protein modification process], in Aorta (PMID 6135573)
- Piperonyl Butoxide inhibits the reaction [isaxonine results in increased protein modification process], in Hepatocytes, Cell Membrane (PMID 2707734)
- Piperonyl Butoxide inhibits the reaction [isaxonine results in increased protein modification process], in Hepatocytes, Microsomes (PMID 2707734)
- Piperonyl Butoxide affects the reaction [Phenobarbital affects reactive oxygen species metabolic process], in Liver, Microsomes (PMID 24025784)
- Proadifen inhibits the reaction [Piperonyl Butoxide affects the reaction [Phenobarbital affects reactive oxygen species metabolic process]], in Liver, Microsomes (PMID 24025784)
- Piperonyl Butoxide results in decreased xenobiotic catabolic process, in Liver, Microsomes (PMID 7483660, 9817083, 9929512)
- [Piperonyl Butoxide results in decreased xenobiotic catabolic process] which results in decreased degradation of 3,5,5-trimethylhexanoylferrocene, in Liver, Microsomes (PMID 9929512)
- [[Piperonyl Butoxide results in decreased xenobiotic catabolic process] which results in decreased degradation of 3,5,5-trimethylhexanoylferrocene] which results in decreased abundance of Iron, in Liver, Microsomes (PMID 9929512)
- [Piperonyl Butoxide results in decreased xenobiotic catabolic process] which results in decreased metabolism of hydrazine, in Liver, Microsomes (PMID 7483660)
- [Piperonyl Butoxide results in decreased xenobiotic catabolic process] which results in decreased metabolism of nonylphenol, in Liver, Microsomes (PMID 9817083)
- Piperonyl Butoxide results in decreased xenobiotic metabolic process, in Tissues (PMID 6135573)
- [Piperonyl Butoxide results in decreased xenobiotic metabolic process] which results in decreased abundance of Hydralazine metabolite, in Urine (PMID 6135573)
- [Piperonyl Butoxide results in decreased xenobiotic metabolic process] which results in increased abundance of 3-methyl-s-triazolo(3,4-a)phthalazine, in Urine (PMID 6135573)
